Schematic diagram of interactions between arenavirus proteins and host innate immune machinery
Differential Immune Responses to Hemorrhagic Fever-Causing Arenaviruses. Emily Mantlo, et al. Vaccines (Basel). 2019 Dec;7(4):138. PMC6963578, F2

Schematic diagram of interactions between arenavirus proteins and host innate immune machinery. During arenavirus infection, viral-derived double-stranded RNA (dsRNA) molecules may be produced during viral RNA synthesis and recognized by host dsRNA sensor RIG-I-like receptors (RLRs) and protein kinase R (PKR). This may trigger a signaling cascade that leads to a Type I interferon (IFN-I) response and PKR response, respectively. The nucleoprotein (NP) exonuclease (ExoN) efficaciously degrades dsRNA in biochemistry assays. Plasmid-expressed NP and the Z of pathogenic arenaviruses also block the IFN pathway at several different points. During infection, the interaction of highly pathogenic arenaviruses with the RLR and PKR pathways differs remarkably, which is discussed in the text.

Text mining of the figure suggests these Homo sapiens genes: EIF2A, IRF3, TBK1
